Organism: Picrophilus torridus (strain ATCC 700027 / DSM 9790 / JCM 10055 / NBRC 100828 / KAW 2/3)

Sub-pathway: L-seryl-tRNA(Sec) from L-serine and tRNA(Sec)
Step 1 of 1: Serine--tRNA ligase, gene serS (PTO1232), UniProt Q6KZN5, EC 6.1.1.11
  tRNA(Ser) + L-serine + ATP = L-seryl-tRNA(Ser) + AMP + diphosphate + H(+) [RHEA:12292]
  tRNA(Sec) + L-serine + ATP = L-seryl-tRNA(Sec) + AMP + diphosphate + H(+) [RHEA:42580]
  Location: Cytoplasm
  Evidence for the pathway: by sequence model

Pathway: selenocysteinyl-tRNA(Sec) biosynthesis (aminoacyl-trna biosynthesis) in Picrophilus torridus (strain ATCC 700027 / DSM 9790 / JCM 10055 / NBRC 100828 / KAW 2/3).
